Automatic matches of the figure's words to Homo sapiens gene names (unchecked): MYBL2, HAT1, REG3A, RP9, PDAP1, LPIN1, METTL9, PLPP1, MYBBP1A, PLPPR5, LMO1, ODR4, SLC35A2, UGT1A, UGT1A1, UGT1A2P, UGT1A3, UGT1A4, UGT1A5, UGT1A6, UGT1A7, UGT1A8, UGT1A9, UGT1A10, UGT1A11P, UGT1A12P, UGT1A13P, UGT2A1, UGT2A2, UGT2A3, UGT2B4, UGT2B7, UGT2B10, UGT2B11, UGT2B15, UGT2B17, UGT2B24P, UGT2B25P, UGT2B26P, UGT2B27P, UGT2B28, UGT2B29P, UGT3A1, UGT3A2, UGT8, PAM, LRIT1, SHCBP1, LYST, PTPRF

Caption: Scheme of anthocyanin pathway ant its transcriptional regulation. Early biosynthetic stage is highlighted in yellow, late biosynthetic stage is highlighted in red. Side branches are dashed. Enzyme names are abbreviated as follows: phenylalanine ammonia-lyase (PAL), cinnamate 4-hydroxylase (C4H), 4-coumarate:CoA ligase (4CL) chalcone synthase (CHS), chalcone isomerase (CHI), flavone synthase (FNS), isoflavone synthase (IFS), flavanone 3β-hydroxylase (F3H), flavonoid 3′-hydroxylase (F3′H), flavonoid 3′,5′-hydroxylase (F3′5′H), flavonol synthase (FLS), dihydroflavonol 4-reductase (DFR), leucoanthocyanidin reductase (LAR), anthocyanidin synthase (ANS), leucoanthocyanidin dioxygenase (LDOX), uridine diphosphate-dependent glucosyltransferase (UGT/UFGT), glucosyltransferase (GT), acyltransferase (AT), methyltransferase (MT) rhamnosyltransferase (RT) [,,].
Paper: Anthocyanin Biosynthesis Genes as Model Genes for Genome Editing in Plants. Emil Khusnutdinov, et al. Int J Mol Sci. 2021 Aug;22(16):8752. PMC8395717, F1
Pathway figure: Anthocyanin Biosynthesis Genes as Model Genes for Genome Editing in Plants
